MNXR99529: Fecosterol exchange

Reaction: fecosterol [side 1] = fecosterol [side 2]
Mass and charge balanced. Transport between compartments.
Compounds:
- fecosterol (MNXM731707; chebi:17038), C28H46O, charge 0, SMILES C=C(CC[C@@H](C)[C@H]1CC[C@H]2C3=C(CC[C@]12C)[C@@]1(C)CC[C@H](O)C[C@@H]1CC3)C(C)C

The same reaction in each source database:
- BiGG EX_fecost_e (Fecosterol exchange): Fecosterol C28H46O [model boundary] = Fecosterol C28H46O [extracellular]
- BiGG FECOSTt (Fecosterol reversible transport): Fecosterol C28H46O [cytosol] = Fecosterol C28H46O [extracellular]
- ModelSEED rxn12862 (ATP-dependent permease AUS1; AUS1_5): Fecosterol [outside] = Fecosterol [inside]
- ModelSEED rxn32701 (ATP-dependent permease AUS1; TR_met234_c_v): Fecosterol [inside] = Fecosterol [outside]
